Pathway figure: Regulated proteolysis regulates guidance receptor function
Paper: Axon Growth and Guidance: Receptor Regulation and Signal Transduction. Michael O’Donnell, et al. Annu Rev Neurosci. ;32:383-412. PMC4765433, F3

Caption: Regulated proteolysis regulates guidance receptor function. (a) Processive proteolysis of a prototypical type I transmembrane (TM) protein, such as Notch or APP. Upon ligand binding, cleavage by an ADAM10 in the juxta-membrane region causes release of an N-terminal fragment into the extracellular space (ectodomain) and generates a C-terminal fragment (CTF) with a small extracellular stub. A second, constitutive cleavage by the gamma-secretase complex within the plane of the plasma membrane releases the intracellular domain (ICD). In the case of Notch, the ICD translocates to the nucleus, where it regulates transcription. (b) Regulated proteolysis of DCC occurs by ADAM10-mediated creation of a CTF, followed by gamma-secretase-mediated intramembraneous cleavage releasing DCC ICD. This ICD is competent to translocate to the nucleus when fused to Gal4. The cleavage event by ADAM10 leads to attenuation of neuritogenesis in vitro. (c) Following ligand-receptor complex formation, ADAM10 cleaves the ephrin-A5 ligand. This regulated proteolytic event leads to release from the initial cell-cell adhesion, allowing for growth cone retraction, and is necessary for the transduction of the EphA3 forward signal. (d) Processive cleavage in the ephrinB/ephB system indicates that the released ephrinB ICD may activate SRC-family kinases to contribute to reverse signaling. On the other hand, cleavage of the EphB2 receptor, in this case by matrix metalloproteases, is required for activation in vitro. (e) Kuzbanian appears to act positively in the Slit-Robo signaling pathway. On the basis of genetic observations and the abnormal presence of Robo protein on the commissural portions of axons in kuz mutants, we speculate that Kuz may cleave Robo to regulate receptor activity.
